# 6-phosphofructo-2-kinase/fructose-2,6-biphosphatase 4 complex
Organism: Mus musculus
Complex Portal accession: CPX-2046
Also called: PFK-2:FDPase-2; 6PF-2-K:Fru-2,6-P2ASE testis isozyme; PF2K-Pase4 complex
Assembly: Homodimer

Catalyzes the synthesis and degradation of fructose 2,6-bisphosphate, therefore required for both glycolysis and gluconeogenesis. Regulated in the long term at the transcriptional level but the acute response may be controlled by phosphorylation.

Gene Ontology: fructose 2,6-bisphosphate metabolic process (GO:0006003); glycolytic process (GO:0006096); 6-phosphofructo-2-kinase activity (GO:0003873); fructose-2,6-bisphosphate 2-phosphatase activity (GO:0004331); gluconeogenesis (GO:0006094); 6-phosphofructo-2-kinase/fructose-2,6-biphosphatase 1 complex (GO:0043540)

Components:
- Pfkfb4 (6-phosphofructo-2-kinase/fructose-2,6-bisphosphatase 4, UniProt Q6DTY7), 2 copies

EC: 2.7.1.105, 3.1.3.46
Rhea reactions: RHEA:15653, RHEA:17289
Evidence: biological system reconstruction evidence based on orthology evidence used in manual assertion (ECO:0005544)
References: PMID 15581487